A biochemical reaction

Equation
Punicalagin <=> Punicalin + Ellagic acid

Compounds
  Ellagic acid (C10788, C14H6O8)
  Punicalagin (C22601, C48H28O30)
  Punicalin (C23061, C34H22O22)

Name of this reaction: punicalagin acyl hydrolase
KEGG reaction R13523

Enzymes
  ellagitannin acyl hydrolase (EC 3.1.1.124)
